# HTD2 (Hydroxyacyl-thioester dehydratase type 2, mitochondrial, P86397), Homo sapiens

Lipid metabolism enzyme curated in SwissLipids (SLP:000001096). Curated reactions: 2.

- (3R)-hydroxyhexanoyl-[ACP] => (2E)-hexenoyl-[ACP] + H2O [RHEA:41829]
- (3R)-hydroxydecanoyl-[ACP] => (2E)-decenoyl-[ACP] + H2O [RHEA:41861]